TTF1 (transcription termination factor 1)
Homo sapiens, CollecTRI2

Regulator class: DNA-binding transcription factor
Content: signed links from curated resources and from text mining of abstracts (ExTRI2); counts in brackets are statements of an increase or a decrease

Activated targets (41):
- LAMP3 (lysosome associated membrane protein 3): ExTRI2; PMID 16960125
- MUC5AC (mucin 5AC, oligomeric mucus/gel-forming): ExTRI2; PMID 19520914
- SFTPA1 (surfactant protein A1): ExTRI2 (5 up, 0 down); PMID 9468516, 26203191, 27215389, 18079322, 7896788
- MDK (midkine): ExTRI2 (2 up, 0 down); PMID 12761850
- GNRH1 (gonadotropin releasing hormone 1): ExTRI2 (2 up, 0 down); PMID 11161473, 11036938, 20211691
- SLC5A5 (solute carrier family 5 member 5): ExTRI2 (6 up, 0 down); PMID 11573135, 31238008, 10401666, 9653173, 11508827, 15872358, 10401674, 22498723 and 1 more
- MYBPH (myosin binding protein H): ExTRI2; PMID 23068101
- PPP1R3C (protein phosphatase 1 regulatory subunit 3C): ExTRI2; PMID 11149600
- TYRO3 (TYRO3 protein tyrosine kinase): ExTRI2; PMID 36194647
- RET (ret proto-oncogene): ExTRI2; PMID 36194647
- LILRB1 (leukocyte immunoglobulin like receptor B1): ExTRI2; PMID 28325285
- SCGB1A1 (secretoglobin family 1A member 1): ExTRI2, TFactS (3 up, 0 down); PMID 11193754, 9545321
- IGKV2D-26 (immunoglobulin kappa variable 2D-26): ExTRI2; PMID 21143907
- NT5E (5'-nucleotidase ecto): ExTRI2; PMID 28060732
- CD274 (CD274 molecule): ExTRI2 (2 up, 0 down); PMID 32321471, 33585516
- SFTPB (surfactant protein B): ExTRI2, NTNU Curated (17 up, 1 down); PMID 11274148, 9252399, 20418387, 23845988, 9211870, 10867648, 16183668, 11152647 and 9 more
- AKT1 (AKT serine/threonine kinase 1): ExTRI2; PMID 31142791
- ROR1 (ROR family WNT receptor 1): ExTRI2 (2 up, 0 down); PMID 33370472, 26661061, 30894682, 28192407, 33506575, 22439932
- LMO3 (LIM domain only 3): ExTRI2; PMID 28192407
- KISS1 (KiSS-1 metastasis suppressor): ExTRI2; PMID 21672609
- ABCA3 (ATP binding cassette subfamily A member 3): ExTRI2; PMID 17890326
- MIR33A (microRNA 33a): ExTRI2 (2 up, 0 down); PMID 29551766, 23625920
- SFTPC (surfactant protein C): ExTRI2 (5 up, 0 down); PMID 15229816, 36094595, 11733512, 15361364
- HSPA2 (heat shock protein family A (Hsp70) member 2): ExTRI2; PMID 18487360
- ITGA7 (integrin subunit alpha 7): ExTRI2 (3 up, 0 down); PMID 16033766
- NES (nestin): ExTRI2 (2 up, 0 down); PMID 18033672
- TGFA (transforming growth factor alpha): ExTRI2; PMID 11036938
- MUC1 (mucin 1, cell surface associated): ExTRI2; PMID 36634573
- PAX8 (paired box 8): ExTRI2 (4 up, 0 down); PMID 20470391, 10401674, 27573549, 22498723
- CEACAM6 (CEA cell adhesion molecule 6): ExTRI2; PMID 16960125
- TSHR (thyroid stimulating hormone receptor): ExTRI2, NTNU Curated (6 up, 0 down); PMID 8145764, 8813723, 15929662, 12907760, 7709602, 21637535, 11508827, 10401674 and 2 more
- TPO (thyroid peroxidase): ExTRI2, NTNU Curated (8 up, 1 down); PMID 10698164, 8196171, 11923479, 7635972, 9570141, 21637535, 15872358, 8980138 and 9 more
- TG (thyroglobulin): ExTRI2, NTNU Curated (25 up, 1 down); PMID 10499522, 10871399, 7635972, 9396634, 16260629, 9854590, 15872358, 10981870 and 16 more
- ADORA2A (adenosine A2a receptor): ExTRI2; PMID 28060732
- WNT7B (Wnt family member 7B): ExTRI2 (2 up, 0 down); PMID 11914369
- ERBB2 (erb-b2 receptor tyrosine kinase 2): ExTRI2 (2 up, 0 down); PMID 11161473, 11036938
- NKX2-1 (NK2 homeobox 1): ExTRI2; PMID 21784970, 12907760
- EIF2AK2 (eukaryotic translation initiation factor 2 alpha kinase 2): ExTRI2; PMID 36634573
- AGT (angiotensinogen): NTNU Curated; PMID 12730191, 18395010
- STAT3 (signal transducer and activator of transcription 3): ExTRI2; PMID 36634573, 27834930
- SMARCA4 (SWI/SNF related BAF chromatin remodeling complex subunit ATPase 4): ExTRI2; PMID 33581550

Repressed targets (30):
- ABCA1 (ATP binding cassette subfamily A member 1): ExTRI2 (1 up, 1 down); PMID 29551766
- BAX (BCL2 associated X, apoptosis regulator): ExTRI2; PMID 21637920
- BCL2 (BCL2 apoptosis regulator): ExTRI2; PMID 31782890, 21637920
- CASP3 (caspase 3): ExTRI2; PMID 21637920
- CASP9 (caspase 9): ExTRI2; PMID 21637920
- CAV1 (caveolin 1): ExTRI2; PMID 24915816
- CLDN1 (claudin 1): ExTRI2 (2 up, 1 down); PMID 22761434
- CLTC (clathrin heavy chain): ExTRI2; PMID 25981745
- CTNNB1 (catenin beta 1): ExTRI2 (1 up, 1 down); PMID 31142791, 30314701
- CTSD (cathepsin D): ExTRI2; PMID 22824147
- DUOX1 (dual oxidase 1): NTNU Curated; PMID 17182173
- EGFR (epidermal growth factor receptor): ExTRI2; PMID 25594059, 27389045, 27062706, 31978505, 34233113
- ERBB4 (erb-b2 receptor tyrosine kinase 4): ExTRI2; PMID 26198867
- FGF2 (fibroblast growth factor 2): ExTRI2 (0 up, 2 down); PMID 22171128
- HIF1A (hypoxia inducible factor 1 subunit alpha): ExTRI2 (0 up, 2 down); PMID 22171128
- KDR (kinase insert domain receptor): ExTRI2 (1 up, 2 down); PMID 22171128, 26912193
- KRAS (KRas proto-oncogene, GTPase): ExTRI2; PMID 28474808
- LRIG1 (leucine rich repeats and immunoglobulin like domains 1): ExTRI2 (0 up, 3 down); PMID 30314701
- MIR204 (microRNA 204): ExTRI2 (0 up, 2 down); PMID 35811845
- MRTFB (myocardin related transcription factor B): ExTRI2; PMID 28474808
- MUC5B (mucin 5B, oligomeric mucus/gel-forming): NTNU Curated; PMID 21126317
- NTRK1 (neurotrophic receptor tyrosine kinase 1): ExTRI2 (0 up, 2 down); PMID 35811845
- OCLN (occludin): ExTRI2 (3 up, 1 down); PMID 22761434
- PENK (proenkephalin): ExTRI2 (0 up, 2 down); PMID 11161473, 11036938
- POLI (DNA polymerase iota): ExTRI2 (0 up, 2 down); PMID 9009277, 10589839
- POMC (proopiomelanocortin): ExTRI2, NTNU Curated; PMID 21282365, 37569904, 23276958
- PTGS2 (prostaglandin-endoperoxide synthase 2): ExTRI2, NTNU Curated (0 up, 3 down); PMID 22174936, 22171128
- TGFB2 (transforming growth factor beta 2): ExTRI2; PMID 19293183
- VEGFA (vascular endothelial growth factor A): ExTRI2 (3 up, 2 down); PMID 26912193, 22171128
- ZEB1 (zinc finger E-box binding homeobox 1): ExTRI2; PMID 32739231

Targets with no sign in the literature, given a positive sign by the database's default rules (12):
- AGRP (agouti related neuropeptide): ExTRI2; PMID 37569904
- CCDC59 (coiled-coil domain containing 59): NTNU Curated; PMID 12882447
- CHRNA4 (cholinergic receptor nicotinic alpha 4 subunit): ExTRI2; PMID 21143907
- CLDN6 (claudin 6): ExTRI2; PMID 24970044
- DLL3 (delta like canonical Notch ligand 3): ExTRI2; PMID 33031101
- HMGA2 (high mobility group AT-hook 2): ExTRI2, NTNU Curated; PMID 23625920
- NFIB (nuclear factor I B): ExTRI2; PMID 29876935
- SCGB3A2 (secretoglobin family 3A member 2): ExTRI2; PMID 22797898, 36094595
- SFTPA2 (surfactant protein A2): ExTRI2; PMID 18487360
- SLC26A4 (solute carrier family 26 member 4): ExTRI2; PMID 16260629
- SPARC (secreted protein acidic and cysteine rich): ExTRI2; PMID 20211691
- SREBF2 (sterol regulatory element binding transcription factor 2): ExTRI2, NTNU Curated; PMID 23625920
